# Valdecoxib
KEGG compound C21552

Properties
* Formula: C16H14N2O3S
* Exact mass: 314.0725
* Mol weight: 314.36

Classification
* Prodrugs [br08324.html]

Comment
* Same as: D02709

Cross-references
* CAS: 181695-72-7
* PubChem: 336445190
* PDB-CCD: COX[PDBj]
